COL11A1: innate immunity interactions
Curated in InnateDB. Organism: Homo sapiens.

- NFYA interacts with COL11A1 (physical association; COL11A1 dna). electrophoretic mobility supershift assay, epithelial cell, rhabdomyosarcoma cell line, PMID 12805369
- NFYB interacts with COL11A1 (physical association; COL11A1 dna). electrophoretic mobility supershift assay, epithelial cell, rhabdomyosarcoma cell line, PMID 12805369
- NFYC interacts with COL11A1 (physical association; COL11A1 dna). electrophoretic mobility supershift assay, epithelial cell, rhabdomyosarcoma cell line, PMID 12805369